MNXR177830: cis-delta15-3-oxo-C34:1-[acyl-carrier protein] synthase

Reaction: O-[S-(13Z-dotriacontenoylpantetheine)-4'-phosphoryl]-L-serine residue (MNXM11077) + Malonyl-acyl-carrierprotein- (MNXM731940) = O-[S-3-oxo-(15Z-tetratriacontenoylpantetheine)-4'-phosphoryl]-L-serine residue (MNXM11079) + CO2 (MNXM13) + Holo-ACP-Synthases (MNXM527166)
Not balanced or not checked.
Compounds:
- O-[S-(13Z-dotriacontenoylpantetheine)-4'-phosphoryl]-L-serine residue (MNXM11077; chebi:87872), C46H85N3O9PS*2, charge -1, SMILES [*]N[C@@H](COP(=O)([O-])OCC(C)(C)[C@@H](O)C(=O)NCCC(=O)NCCSC(=O)CCCCCCCCCCC/C=C\CCCCCCCCCCCCCCCCCC)C([*])=O
- Malonyl-acyl-carrierprotein- (MNXM731940; seedM:cpd11492)
- O-[S-3-oxo-(15Z-tetratriacontenoylpantetheine)-4'-phosphoryl]-L-serine residue (MNXM11079; chebi:87873), C48H87N3O10PS*2, charge -1, SMILES [*]N[C@@H](COP(=O)([O-])OCC(C)(C)[C@@H](O)C(=O)NCCC(=O)NCCSC(=O)CC(=O)CCCCCCCCCCC/C=C\CCCCCCCCCCCCCCCCCC)C([*])=O
- CO2 (MNXM13; chebi:16526), CO2, charge 0, SMILES O=C=O
- Holo-ACP-Synthases (MNXM527166; seedM:cpd27255)
EC numbers: 2.3.1.41 (beta-ketoacyl-[acyl-carrier-protein] synthase I)

The same reaction in each source database:
- ModelSEED rxn26625 (cis-delta15-3-oxo-C34:1-[acyl-carrier protein] synthase; RXN1G-324.c): Malonyl-acyl-carrierprotein- + a cis-delta13-C32:1-[acp] = CO2 + Holo-ACP-Synthases + a cis-delta15-3-oxo-C34:1-[acp]
- ModelSEED rxn38607 (cis-delta15-3-oxo-C34:1-[acyl-carrier protein] synthase; RXN1G-324.e): Malonyl-acyl-carrierprotein- + a cis-delta13-C32:1-[acp] = CO2 + Holo-ACP-Synthases + a cis-delta15-3-oxo-C34:1-[acp]
